Reaction: FADH2 (MNXM1105762) + 2-Pyrroline-2-carboxyl-[pcp] (MNXM6759) = FAD (MNXM1364149) + L-Prolyl-[pcp] (MNXM7482)
Not balanced or not checked.

The same reaction in each source database:
- ModelSEED: FAD + L-Prolyl-[pcp] = H+ + FADH2 + 2-Pyrroline-2-carboxyl-[pcp]

Names: R06747

Source identifiers: ModelSEED rxn07151
MetaNetX MNXR135521
